Variant: LDLR mutation
KEGG variant 3949v1, Homo sapiens
Type: Loss of function
Gene: LDLR  low density lipoprotein receptor

Variations:
* mutations; OmimVar: 606945

Networks:
* APOB-LDLR signaling (nt06320)

Diseases:
* Familial hypercholesterolemia (H00155)

References:
* Bertolini S et al. Spectrum of mutations and phenotypic expression in patients with autosomal dominant hypercholesterolemia identified in Italy. Atherosclerosis 227:342-8 (2013) PMID:23375686
* Di Taranto MD et al. Functional characterization of mutant genes associated with autosomal dominant familial hypercholesterolemia: integration and evolution of genetic diagnosis. Nutr Metab Cardiovasc Dis 25:979-87 (2015) doi:10.1016/j.numecd.2015.06.007
* Sharifi M et al. Genetic Architecture of Familial Hypercholesterolaemia. Curr Cardiol Rep 19:44 (2017) doi:10.1007/s11886-017-0848-8
* Fahed AC and Nemer GM. Familial hypercholesterolemia: the lipids or the genes? Nutr Metab (Lond) 8:23 (2011) doi:10.1186/1743-7075-8-23
* De Castro-Oros I et al. The genetic basis of familial hypercholesterolemia: inheritance, linkage, and mutations. Appl Clin Genet 3:53-64 (2010) doi:10.2147/TACG.S8285
